Text mining of the figure suggests these Homo sapiens genes: MYD88, NLRP3, CMPK2, GSDMD, TLR4, RIPK1

Caption: Mechanisms of three types of pyroptosis pathway. In the canonical pathway, PRRs detect signals both inside and outside cells and trigger the NF-κB signaling pathway, which boosts the expression of multiple genes. Other factors, such as ion flow, mitochondrial damage, and reactive molecules, can also activate NLRP3 inflammatory vesicles. These vesicles then change GSDMD into GSDMD-NT, leading to the formation of membrane pores as they aggregate and insert into the plasma membrane. Additionally, Caspase-1 helps create functional IL-1β and IL-18, which exit through these pores. In the non-canonical pathway, intracellular LPS triggers the activation of pro-caspase-4/-5/-11 via GBP and then promotes the production of active IL-1β and IL-18. LPS activates the MAPK and NF-κB signaling pathways and activates GSDMD-NT by binding to the receptor in the alternative pathway. It leads to the forming of the GSDMD pore and NLRP3 inflammatory vesicle through caspase-8. Then IL-1β is activated and released extracellularly through the GSDMD pore. The process can be inhibited by cFLIPL. It’s worth noting that there is mutual regulation between the canonical and non-canonical pathways
Paper: Pyroptosis in Osteoarthritis: Molecular Mechanisms and Therapeutic Implications. Yeping Chen, et al. J Inflamm Res. 2024;17(NA). PMC10860821, F1
Pathway figure: Three types of pyroptosis pathway
